(3Z)-Phycocyanobilin <=> (3Z)-Phycoerythrobilin
KEGG reaction R04978

Equation:
(3Z)-Phycocyanobilin <=> (3Z)-Phycoerythrobilin

Compounds:
(3Z)-Phycocyanobilin (C05786, C33H38N4O6)
(3Z)-Phycoerythrobilin (C05912, C33H38N4O6)

Substrate-product pairs:
(3Z)-Phycocyanobilin / (3Z)-Phycoerythrobilin (RC01617)

Pathways:
Porphyrin metabolism (map00860)

Comment:
multi-step reaction
